Reaction: O2 + Tyramine + N-(4-Chlorophenyl)-N'-hydroxyguanidine <-> H2O + 1-(4-Hydroxyphenyl)-2-aminoethanol + N-(4-Chlorophenyl)-N'-nitrosoimine (SABIO-RK)

Bos taurus: dopamine beta-monooxygenase (EC 1.14.17.1), DBH (P15101). Source: Aromatic N-hydroxyguanidines as new reduction cosubstrates for dopamine beta-hydroxylase (PMID 15044095).
  O2 + N-(4-Chlorophenyl)-N'-hydroxyguanidine + Tyramine => 1-(4-Hydroxyphenyl)-2-aminoethanol + H2O + N-(4-Chlorophenyl)-N'-nitrosoimine; tissue adrenal medulla; pH 6, 28 °C; concentration(N-(4-Chlorophenyl)-N'-hydroxyguanidine) 0.0008 to 0.005 M, concentration(Tyramine) 0.005 M, Km(N-(4-Chlorophenyl)-N'-hydroxyguanidine) 0.00045 M